Reactions and enzymes of one metabolic pathway
- phosphoglycerate mutase (2,3-diphosphoglycerate-dependent) (EC 5.4.2.11) [Homo sapiens PGAM1, PGAM2, PGAM4, BPGM; Mus musculus Pgam1, Pgam2, Bpgm; Saccharomyces cerevisiae S288C GPM1, GPM2, GPM3; Escherichia coli K-12 gpmA; Arabidopsis thaliana gpmA1, gpmA2]; phosphoglycerate mutase (2,3-diphosphoglycerate-independent) (EC 5.4.2.12) [Escherichia coli K-12 gpmI; Arabidopsis thaliana PGM1, PGM2; Bacillus subtilis subsp. subtilis str. 168 gpmI]: 2-phospho-D-glycerate = 3-phospho-D-glycerate
   note: natural substrates
   ids: KEGG R01518; MetaCyc 3PGAREARR-RXN,RXN-15513; SABIO-RK 7641; BRENDA BR17
- phosphopyruvate hydratase (EC 4.2.1.11) [Homo sapiens ENO4, ENO1, ENO3, ENO2; Mus musculus Eno4, Eno1, Eno3, Eno2; Saccharomyces cerevisiae S288C ENO1, ENO2, ERR1, ERR2, ERR3; Escherichia coli K-12 eno; Arabidopsis thaliana ENO1, ENO2, ENO3; Bacillus subtilis subsp. subtilis str. 168 eno]: 2-phospho-D-glycerate = phosphoenolpyruvate + H2O
   note: natural substrates
   ids: KEGG R00658; MetaCyc 2PGADEHYDRAT-RXN; SABIO-RK 8; BRENDA BR3384
- L-lactate dehydrogenase (EC 1.1.1.27) [Homo sapiens LDHAL6A, LDHAL6B, LDHA, LDHB, LDHC; Mus musculus Ldha, Ldhb, Ldhc; Bacillus subtilis subsp. subtilis str. 168 ldh]; D-lactate dehydrogenase (EC 1.1.1.28) [Escherichia coli K-12 ldhA]; L-2-hydroxycarboxylate dehydrogenase (NAD+) (EC 1.1.1.337); malate dehydrogenase (EC 1.1.1.37) [Homo sapiens MDH1, MDH2, PHGDH; Mus musculus Mdh1, Mdh2; Saccharomyces cerevisiae S288C MDH2, MDH1, MDH3; Escherichia coli K-12 mdh; Arabidopsis thaliana MDH1, MDH2, MDH3, At1g53240, At3g15020, At3g47520, PMDH1, PMDH2; Bacillus subtilis subsp. subtilis str. 168 mdh]; L-2-hydroxycarboxylate dehydrogenase [NAD(P)+] (EC 1.1.1.375); malate dehydrogenase (oxaloacetate-decarboxylating) (EC 1.1.1.38) [Homo sapiens ME2; Mus musculus Me2; Saccharomyces cerevisiae S288C MAE1; Escherichia coli K-12 maeA; Bacillus subtilis subsp. subtilis str. 168 mleA, maeA, malS]: (S)-lactate + NAD+ = pyruvate + NADH + H+
   note: natural substrates
   ids: KEGG R00703; MetaCyc L-LACTATE-DEHYDROGENASE-RXN; SABIO-RK 61; BRENDA BR29287
- L-lactate dehydrogenase (EC 1.1.1.27) [Homo sapiens LDHAL6A, LDHAL6B, LDHA, LDHB, LDHC; Mus musculus Ldha, Ldhb, Ldhc; Bacillus subtilis subsp. subtilis str. 168 ldh]; D-lactate dehydrogenase (EC 1.1.1.28) [Escherichia coli K-12 ldhA]; D-2-hydroxyacid dehydrogenase (NAD+) (EC 1.1.1.345): (R)-lactate + NAD+ = pyruvate + NADH + H+
   note: natural substrates
   ids: KEGG R00704; MetaCyc DLACTDEHYDROGNAD-RXN; SABIO-RK 155; BRENDA BR29291
- transketolase (EC 2.2.1.1) [Homo sapiens TKTL1, TKTL2, TKT; Mus musculus Tktl1, Tktl2, Tkt; Saccharomyces cerevisiae S288C TKL1, TKL2; Escherichia coli K-12 tktA, tktB; Arabidopsis thaliana TKL-1, TKL-2; Bacillus subtilis subsp. subtilis str. 168 tkt]; formaldehyde transketolase (EC 2.2.1.3): D-xylulose 5-phosphate + D-erythrose 4-phosphate = D-fructose 6-phosphate + D-glyceraldehyde 3-phosphate
   note: natural substrates
   ids: KEGG R01067,R01830; MetaCyc 2TRANSKETO-RXN; SABIO-RK 1337; BRENDA BS320170,BS320221,BS434641
- phosphoglycerate kinase (GTP) (EC 2.7.2.10); phosphoglycerate kinase (EC 2.7.2.3) [Homo sapiens PGK1, PGK2; Mus musculus Pgk1, Pgk2; Saccharomyces cerevisiae S288C PGK1; Escherichia coli K-12 pgk; Arabidopsis thaliana PGK1, At1g56190, PGK3; Bacillus subtilis subsp. subtilis str. 168 pgk]: ATP + 3-phospho-D-glycerate = ADP + 3-phospho-D-glyceroyl phosphate
   note: natural substrates
   ids: KEGG R01512; MetaCyc PHOSGLYPHOS-RXN; SABIO-RK 6,7644; BRENDA BR47826,BS422744
- pyruvate kinase (EC 2.7.1.40) [Homo sapiens PKM, PKLR; Mus musculus Pkm, Pklr; Saccharomyces cerevisiae S288C CDC19, PYK2; Escherichia coli K-12 pykF, pykA; Arabidopsis thaliana At4g26390, PKP1, PKP2, PKP3, PKP4; Bacillus subtilis subsp. subtilis str. 168 pyk]: ATP + pyruvate = ADP + phosphoenolpyruvate
   note: natural substrates
   ids: KEGG R00200; MetaCyc PEPDEPHOS-RXN; SABIO-RK 9; BRENDA BR47778
- glyceraldehyde-3-phosphate dehydrogenase (phosphorylating) (EC 1.2.1.12) [Homo sapiens GAPDHS, GAPDH; Mus musculus Gapdhs, Gapdh; Saccharomyces cerevisiae S288C TDH1, TDH2, TDH3; Escherichia coli K-12 gapA; Arabidopsis thaliana GAPC1, GAPC2, GAPCP1, GAPCP2; Bacillus subtilis subsp. subtilis str. 168 gapA]; glyceraldehyde-3-phosphate dehydrogenase (NADP+) (phosphorylating) (EC 1.2.1.13) [Arabidopsis thaliana GAPA1, GAPA2, GAPB]; glyceraldehyde-3-phosphate dehydrogenase (NAD(P)+) (phosphorylating) (EC 1.2.1.59) [Bacillus subtilis subsp. subtilis str. 168 gapB]; glyceraldehyde-3-phosphate dehydrogenase (NADP+) (EC 1.2.1.9) [Arabidopsis thaliana ALDH11A3]: D-glyceraldehyde 3-phosphate + phosphate + NAD+ = 3-phospho-D-glyceroyl phosphate + NADH + H+
   note: NADP+ (ec 1.2.1.59, see R01063); natural substrates
   ids: KEGG R01061; MetaCyc GAPDHSYNEC-RXN_WOP,GAPOXNPHOSPHN-RXN; SABIO-RK 5,7844; BRENDA BR1125_WOP,BS424785
Gene names in square brackets are Swiss-Prot proteins with that EC number.

Pathway: superpathway of glucose and xylose degradation (MetaCyc pathway; reactions matched in BKMS-react)